Reaction: 2-Methylpropanoyl-CoA + 3 Malonyl-CoA <=> 8-Methyl-6-nonenoic acid
KEGG reaction R09090

## Equation
2-Methylpropanoyl-CoA + 3 Malonyl-CoA <=> 8-Methyl-6-nonenoic acid

## Compounds
* Malonyl-CoA (C00083, C24H38N7O19P3S)
* 2-Methylpropanoyl-CoA (C00630, C25H42N7O17P3S)
* 8-Methyl-6-nonenoic acid (C18202, C10H18O2)

## Substrate-product pairs
* 2-Methylpropanoyl-CoA / 8-Methyl-6-nonenoic acid (RC02976)
* Malonyl-CoA / 8-Methyl-6-nonenoic acid (RC02980)
* Malonyl-CoA / 8-Methyl-6-nonenoic acid (RC02981)
* Malonyl-CoA / 8-Methyl-6-nonenoic acid (RC02982)

## Pathways
* Biosynthesis of various alkaloids (map00996)
* Metabolic pathways (map01100)
* Biosynthesis of secondary metabolites (map01110)

## Comment
* multi-step reaction
* fatty acid synthesis

## References
* Aluru MR et al. Differential expression of fatty acid synthase genes, Acl, Fat and Kas, in Capsicum fruit. J Exp Bot 54:1655-64 (2003) PMID:12810854
